Curated chemical-gene interactions, Comparative Toxicogenomics Database
Organism: Homo sapiens

The compound results in increased expression of mRNA:
- DUSP1, SLPI (PMID 15860753)
- CYP3A5 (PMID 24555085)
- GGT5 (PMID 11447392)

The compound affects the localization of protein:
- ANXA1, PLA2G4A (PMID 15753895)
- NR3C1 (PMID 15860753)

The compound results in increased activity of protein:
- CSF2 (PMID 11730731)
- GGT5 (PMID 11447392)
- NR1I2 (PMID 21068194)

The compound results in decreased activity of protein:
- CYP3A4, CYP3A5 (PMID 20707410)
- PON1 (PMID 31581362)

The compound results in increased expression of protein:
- ABCB1 (PMID 22464980)
- BGLAP (PMID 11555383)

The compound results in decreased expression of protein:
- IL5, PRKCA (PMID 15634547)

The compound results in decreased secretion of protein:
- CSF2 (PMID 10868704)

The compound binds to protein:
- NR3C1 (PMID 7878687)

The compound results in decreased stability of mRNA:
- VCAM1 (PMID 10100995)

Interactions in context:
- ABCB1 protein results in increased secretion of the compound (PMID 22464980)
- Elacridar inhibits the reaction [ABCB1 protein results in increased secretion of the compound] (PMID 22464980)
- valspodar inhibits the reaction [ABCB1 protein results in increased secretion of the compound] (PMID 22464980)
- the compound binds to and results in increased activity of AR protein (PMID 25752796)
- [the compound co-treated with Salmeterol Xinafoate] results in increased activity of CASP3 protein (PMID 15536434)
- [the compound co-treated with Salmeterol Xinafoate] results in increased activity of CASP8 protein (PMID 15536434)
- the compound inhibits the reaction [RELA protein binds to CCL11 promoter] (PMID 15531761)
- the compound inhibits the reaction [TNF protein results in increased expression of CCL11 mRNA] (PMID 15531761)
- the compound inhibits the reaction [TNF protein results in increased expression of CCL11 protein] (PMID 15531761)
- the compound promotes the reaction [15-deoxyprostaglandin J2 inhibits the reaction [TNF protein results in increased expression of CCL11 mRNA]] (PMID 15531761)
- the compound promotes the reaction [15-deoxyprostaglandin J2 inhibits the reaction [TNF protein results in increased expression of CCL11 protein]] (PMID 15531761)
- the compound inhibits the reaction [TNF protein results in increased expression of CCL2 protein] (PMID 15531761)
- the compound promotes the reaction [15-deoxyprostaglandin J2 inhibits the reaction [TNF protein results in increased expression of CCL2 protein]] (PMID 15531761)
- the compound inhibits the reaction [TNF protein results in increased expression of CCL5 protein] (PMID 9150321)
- the compound inhibits the reaction [TNF protein results in increased secretion of CCL5 mRNA] (PMID 14643170)
- the compound inhibits the reaction [TNF protein results in increased secretion of CCL5 protein] (PMID 10903220, 14643170)
- the compound inhibits the reaction [IL1B protein results in increased secretion of CSF2 protein] (PMID 10460758)
- the compound inhibits the reaction [Particulate Matter results in increased expression of CXCL1 mRNA] (PMID 31822346)
- the compound inhibits the reaction [Particulate Matter results in increased secretion of CXCL1 protein] (PMID 31822346)
- TNF protein inhibits the reaction [the compound inhibits the reaction [Particulate Matter results in increased secretion of CXCL1 protein]] (PMID 31822346)
- the compound inhibits the reaction [TNF protein results in increased expression of CXCL8 protein] (PMID 15531761)
- the compound inhibits the reaction [TNF protein results in increased secretion of CXCL8 mRNA] (PMID 14643170)
- the compound inhibits the reaction [TNF protein results in increased secretion of CXCL8 protein] (PMID 14643170)
- CYP3A5 protein affects the susceptibility to the compound (PMID 20707410)
- CYP3A5 protein results in increased metabolism of the compound (PMID 20707410)
- Ketoconazole inhibits the reaction [the compound results in increased expression of CYP3A5 mRNA] (PMID 24555085)
- [the compound co-treated with Salmeterol Xinafoate] results in increased expression of DUSP1 mRNA (PMID 15862954)
- [the compound co-treated with Tetradecanoylphorbol Acetate] results in increased expression of DUSP1 mRNA (PMID 15860753)
- Salmeterol Xinafoate promotes the reaction [the compound results in increased expression of DUSP1 mRNA] (PMID 15860753)
- [the compound results in increased activity of GGT5 protein] which results in increased metabolism of Leukotriene C4 (PMID 11447392)
- the compound inhibits the reaction [TNF protein results in increased acetylation of H4C16 protein] (PMID 15531761)
- the compound inhibits the reaction [TNF protein results in increased expression of ICAM1 protein] (PMID 9150321)
- the compound inhibits the reaction [Amb a I protein, Ambrosia artemisiifolia results in increased expression of IFNG mRNA] (PMID 10075860)
- the compound inhibits the reaction [IL1B protein results in increased expression of SELE mRNA] (PMID 9371735)
- the compound inhibits the reaction [Particulate Matter results in increased expression of IL1B mRNA] (PMID 31822346)
- the compound inhibits the reaction [Particulate Matter results in increased secretion of IL1B protein] (PMID 31822346)
- Mifepristone inhibits the reaction [the compound inhibits the reaction [IL1B protein results in increased expression of SELE mRNA]] (PMID 9371735)
- TNF protein inhibits the reaction [the compound inhibits the reaction [Particulate Matter results in increased secretion of IL1B protein]] (PMID 31822346)
- the compound inhibits the reaction [Amb a I protein, Ambrosia artemisiifolia results in increased expression of IL2 mRNA] (PMID 10075860)
- the compound inhibits the reaction [Amb a I protein, Ambrosia artemisiifolia results in increased expression of IL4 mRNA] (PMID 10075860)
- the compound inhibits the reaction [Amb a I protein, Ambrosia artemisiifolia results in increased expression of IL5 mRNA] (PMID 10075860)
- the compound inhibits the reaction [Amb a I protein, Ambrosia artemisiifolia results in increased expression of IL6 mRNA] (PMID 10075860)
- the compound inhibits the reaction [Particulate Matter results in increased expression of IL6 mRNA] (PMID 31822346)
- the compound inhibits the reaction [Particulate Matter results in increased secretion of IL6 protein] (PMID 31822346)
- TNF protein inhibits the reaction [the compound inhibits the reaction [Particulate Matter results in increased secretion of IL6 protein]] (PMID 31822346)
- the compound inhibits the reaction [Particulate Matter results in increased expression of NFKB1 protein] (PMID 31822346)
- TNF protein inhibits the reaction [the compound inhibits the reaction [Particulate Matter results in increased expression of NFKB1 protein]] (PMID 31822346)
- [the compound co-treated with Salmeterol Xinafoate] results in decreased phosphorylation of NFKBIA protein (PMID 15536434)
- the compound affects the localization of and results in increased activity of NR3C1 protein (PMID 15862954)
- [the compound co-treated with Salmeterol Xinafoate] affects the localization of and results in increased activity of NR3C1 protein (PMID 15862954)
- [the compound co-treated with Salmeterol Xinafoate] affects the localization of NR3C1 protein (PMID 15536434)
- [the compound co-treated with Tetradecanoylphorbol Acetate] affects the localization of NR3C1 protein (PMID 15860753)
- the compound promotes the reaction [15-deoxyprostaglandin J2 promotes the reaction [NR3C1 protein binds to PPARG protein]] (PMID 15531761)
- Salmeterol Xinafoate promotes the reaction [the compound affects the localization of and results in increased activity of NR3C1 protein] (PMID 15862954)
- Salmeterol Xinafoate promotes the reaction [the compound affects the localization of NR3C1 protein] (PMID 15860753)
- Salmeterol Xinafoate promotes the reaction [[the compound co-treated with Tetradecanoylphorbol Acetate] affects the localization of NR3C1 protein] (PMID 15860753)
- the compound binds to and results in increased activity of PGR protein (PMID 25752796)
- the compound inhibits the reaction [Particulate Matter results in increased expression of RELA protein] (PMID 31822346)
- TNF protein inhibits the reaction [the compound inhibits the reaction [Particulate Matter results in increased expression of RELA protein]] (PMID 31822346)
- the compound inhibits the reaction [TNF protein results in increased expression of SELE mRNA] (PMID 9371735)
- the compound inhibits the reaction [TNF protein results in increased expression of SELE protein] (PMID 9371735)
- the compound inhibits the reaction [SLC22A3 protein results in increased uptake of Formoterol Fumarate] (PMID 17920670)
- SLC22A3 protein results in increased susceptibility to [the compound results in decreased transport of Formoterol Fumarate] (PMID 21914487)
- [the compound co-treated with Salmeterol Xinafoate] results in increased expression of SLPI mRNA (PMID 15862954)
- Salmeterol Xinafoate promotes the reaction [the compound results in increased expression of SLPI mRNA] (PMID 15860753)
- the compound inhibits the reaction [Particulate Matter results in increased phosphorylation of STAT3 protein] (PMID 31822346)
- TNF protein inhibits the reaction [the compound inhibits the reaction [Particulate Matter results in increased phosphorylation of STAT3 protein]] (PMID 31822346)
- the compound inhibits the reaction [Amb a I protein, Ambrosia artemisiifolia results in increased expression of TNF mRNA] (PMID 10075860)
- the compound inhibits the reaction [Particulate Matter results in increased expression of TNF mRNA] (PMID 31822346)
- the compound inhibits the reaction [Particulate Matter results in increased secretion of TNF protein] (PMID 31822346)
- the compound inhibits the reaction [TNF protein results in increased expression of VCAM1 mRNA] (PMID 10100995)
- the compound inhibits the reaction [TNF protein results in increased expression of VCAM1 protein] (PMID 10100995)
- TNF protein inhibits the reaction [the compound inhibits the reaction [Particulate Matter results in increased secretion of TNF protein]] (PMID 31822346)

Effects on cell and tissue processes:
- [the compound co-treated with Salmeterol Xinafoate] results in increased apoptotic process, in T-Lymphocytes (PMID 15536434)
- the compound results in increased apoptotic process, in T-Lymphocytes (PMID 15536434)
- the compound results in increased apoptotic process, in Eosinophils (PMID 11040338)
- Mifepristone inhibits the reaction [the compound results in increased apoptotic process], in Eosinophils (PMID 11040338)
- the compound inhibits the reaction [TNF results in increased cell population proliferation], in Eosinophils (PMID 11040338)
- the compound inhibits the reaction [Particulate Matter results in decreased cellular metabolic process], in Nasal Cavity, Turbinates, Fibroblasts, Cells, Cultured (PMID 31822346)

Compound: Fluticasone (MeSH D000068298)
